A compound

## Properties
  Formula: C40H56O4
  Exact mass: 600.4179
  Mol weight: 600.87

## Reactions
  Lycopene <=> this compound (R07844)
  this compound <=> (2S,2'S)-Oscillol 2,2'-di(alpha-L-fucoside) (R07845)

## Pathways
  Carotenoid biosynthesis (map00906)

## Classification
  Lipids > PR  Prenol lipids > PR01 Isoprenoids > PR0107 C40 isoprenoids (tetraterpenes)

This compound is (2S,2'S)-Oscillol.
KEGG compound C16274

## Cross-references
  PubChem: 47205582
  ChEBI: 80412
  LIPIDMAPS: LMPR01070444
  NIKKAJI: J2.799.347H
